TRIM36-mediated inhibition of the GPX4-NRF2 axis (Human)
Organism: Homo sapiens
Type: Gene Ontology causal activity model

Activities:
1. ubiquitin protein ligase activity, enabled by TRIM36 [direct assay: PMID 37875418]
   input: FOXA2 [PMID 37875418]
   occurs in: cytoplasm [PMID 28087737]
   part of: protein K48-linked ubiquitination (part of proteasome-mediated ubiquitin-dependent protein catabolic process) [PMID 37875418]
   directly negatively regulates (-) step 2 (FOXA2 DNA-binding transcription factor activity) [direct assay: PMID 37875418]
2. DNA-binding transcription factor activity, enabled by FOXA2 [direct assay: PMID 9931457]
   occurs in: nucleus [PMID 9931457]
   part of: negative regulation of ferroptosis [PMID 37875418]
   indirectly positively regulates (+) step 4 (GPX4 phospholipid-hydroperoxide glutathione peroxidase activity) [direct assay: PMID 9931457]; step 3 (NFE2L2 DNA-binding transcription factor activity) [direct assay: PMID 9931457]
3. DNA-binding transcription factor activity, enabled by NFE2L2 [direct assay: PMID 20452972]
   occurs in: nucleus [PMID 15601839]
   part of: negative regulation of ferroptosis [PMID 26403645]
4. phospholipid-hydroperoxide glutathione peroxidase activity, enabled by GPX4 [direct assay: PMID 40281343]
   part of: negative regulation of ferroptosis [PMID 40281343]

Gene products: FOXA2, GPX4, NFE2L2, TRIM36